# 2,3-Dehydro-gibberellin A9 <=> Gibberellin A7
KEGG reaction R06350

[Equation]
2,3-Dehydro-gibberellin A9 <=> Gibberellin A7

[Compounds]
  2,3-Dehydro-gibberellin A9 (C11866, C19H22O4)
  Gibberellin A7 (C11867, C19H22O5)

[Substrate-product pairs]
  2,3-Dehydro-gibberellin A9 / Gibberellin A7 (RC01591)

[Pathways]
  Diterpenoid biosynthesis (map00904)
  Biosynthesis of secondary metabolites (map01110)

[Enzymes]
  (EC 1.14.11.-)

[Comment]
  GA 3-oxidase(2-oxoglutarate dependent dioxygenase),GA3ox
  unclear reaction
